SutR - Mycobacteriaceae
Mycobacteriaceae, RegPrecise 3

Biological process: Sulfur metabolism
Effector: Sulfate
Regulator family: ArsR
Regulator type: Transcription factor
Regulation mode: repressor
Genomes: Mycobacterium sp. JLS (2 genes); Mycobacterium smegmatis str. MC2 155 (2 genes); Mycobacterium flavescens PYR-GCK (2 genes); Mycobacterium vanbaalenii PYR-1 (2 genes)
Most common sites: ATTCATCAATCGGTCAAT, ATTGCGAATTTGTTCAAT, ATTGCGCAATCGTTCAAT, ATTGAGAAATCGTTCAAT

Regulated gene orthologs, most conserved first:
- sutR (Predicted sulfate transport transcriptional regulator SutR, ArsR family): 4 of 4 genomes (Mjls_4696, MSMEG_6451, Mflv_1120, Mvan_5692)
- sufP (Predicted sulfate permease): 4 of 4 genomes (Mjls_4695, MSMEG_6453, Mflv_1119, Mvan_5693)
